cob(II)inamide-[corrinoid adenosyltransferase] (cpd42806) in ModelSEED biochemistry

Formed in:
- Cbi(II) + apo-[corrinoid adenosyltransferase] <=> cob(II)inamide-[corrinoid adenosyltransferase] (rxn54340)
Consumed in:
- Reduced electron-transferring flavoprotein + 2 cob(II)inamide-[corrinoid adenosyltransferase] <=> 3 H+ + oxidized [electron-transfer flavoprotein] + 2 cob(I)inamide-[corrinoid adenosyltransferase] (rxn54341)